KCTD1 (potassium channel tetramerisation domain containing 1)
Signalling relations curated in SPIKE. Organism: Homo sapiens.

- Interacts with: UBE2I (IP) [PMID 16713569]